Complex: Exocyst, EXOC6B variant
Organism: Homo sapiens
Complex Portal accession: CPX-4944
Also called: exocyst complex; CATCHR family complex

Recruited to sites of active exocytosis and membrane expansion, where it mediates the tethering of secretory vesicles to the plasma membrane in preparation for soluble N-ethylmaleimide-sensitive factor (NSF) attachment protein receptor (SNARE)-mediated membrane fusion. The targeting of secretory vesicles to the plasma membrane involves direct interactions of the Exocyst with PI(4,5)P2. In addition, a number of small GTP-binding proteins interact with components of the exocyst and regulate the assembly, localization, and function of this complex. The Exocyst participates in a number of biological processes such as ciliogenesis, migration, autophagy, trafficking and cytokinesis. Genetic anomalies of EXOC6B seem to associate to a wide spectra of mental and neurological disorders, including autism, epilepsy and developmental delay.

Gene Ontology: mitotic cytokinesis (GO:0000281); membrane fission (GO:0090148); exocyst (GO:0000145); phosphatidylinositol-4,5-bisphosphate binding (GO:0005546); vesicle docking involved in exocytosis (GO:0006904); vesicle tethering involved in exocytosis (GO:0090522)

Components:
- EXOC5 (Exocyst complex component 5, UniProt O00471)
- EXOC3 (Exocyst complex component 3, UniProt O60645)
- EXOC8 (Exocyst complex component 8, UniProt Q8IYI6)
- EXOC4 (Exocyst complex component 4, UniProt Q96A65)
- EXOC2 (Exocyst complex component 2, UniProt Q96KP1)
- EXOC1 (Exocyst complex component 1, UniProt Q9NV70)
- EXOC7 (Exocyst complex component 7, UniProt Q9UPT5)
- EXOC6B (Exocyst complex component 6B, UniProt Q9Y2D4)

Disease: Autism [EFO:0003758]: A disorder characterized by marked impairments in social interaction and communication accompanied by a pattern of repetitive, stereotyped behaviors and activities. Developmental delays in social interaction and language surface prior to age 3 years.; Developmental disability [EFO:0003852]: Disorders in which there is a delay in development based on that expected for a given age level or stage of development. These impairments or disabilities originate before age 18, may be expected to continue indefinitely, and constitute a substantial impairment. Biological and nonbiological factors are involved in these disorders.; Epilepsy [EFO:0000474]: A brain disorder characterized by episodes of abnormally increased neuronal discharge resulting in transient episodes of sensory or motor neurological dysfunction, or psychic dysfunction. These episodes may or may not be associated with loss of consciousness or convulsions.
Reactome: R-HSA-264974
Evidence: biological system reconstruction evidence based on inference from background scientific knowledge used in manual assertion (ECO:0005547)
References: PMID 22420621, PMID 26240175